Pentose phosphate pathway
Organism: Rattus norvegicus. WikiPathways WP282.
This pathway was inferred from Homo sapiens pathway WP134(r30180)] with a 87% conversion rate.
Classified as: pentose phosphate pathway

Pentose phosphate, phosphogluconate, or hexose monophsphate pathway oxidizes glucose-6-phosphate to fructose-6-phosphate and glyceraldehyde-3-P. NADP+ is the electron acceptor. The pathways yields NADPH as well as 5, 4, and 7 carbon intermediaries for synthesis of nucleotides.

How the pathway is wired:
- Glucose-6-Phosphate => 6-Phosphonoglucono-delta-lactone (catalysed by G6pd)
- 6-Phosphonoglucono-delta-lactone => 6-Phosphogluconate (catalysed by Pgls)
- 6-Phosphogluconate => Ribulose-5-Phosphate (catalysed by Pgd)
- Ribulose-5-Phosphate => Xylulose-5-Phosphate (catalysed by Rpe)
- Ribulose-5-Phosphate => D-Ribose-5-Phosphate (catalysed by Rpia)
- Xylulose-5-Phosphate => + (Fructose-6-Phosphate, Glyceraldehyde-3-phosphate) (catalysed by Tkt)
- Xylulose-5-Phosphate => (Sedoheptulose-7-Phosphate, Glyceraldehyde-3-phosphate) (catalysed by Tkt)
- + (Fructose-6-Phosphate, Glyceraldehyde-3-phosphate) -> [Glycolysis / Gluconeogenesis] (dashed line)
- (Sedoheptulose-7-Phosphate, Glyceraldehyde-3-phosphate) => (Erythrose-4-Phosphate, Fructose-6-Phosphate) (catalysed by Taldo1)
- (Erythrose-4-Phosphate, Fructose-6-Phosphate) => + (Fructose-6-Phosphate, Glyceraldehyde-3-phosphate) (catalysed by Tkt)
- D-Ribose-5-Phosphate -> [Nucleotide Biosynthesis] (dashed line)
- D-Ribose-5-Phosphate => (Sedoheptulose-7-Phosphate, Glyceraldehyde-3-phosphate) (catalysed by Tkt)
- Fructose-6-Phosphate -> [Glycolysis / Gluconeogenesis] (dashed line)

Members (7): G6pd, Pgls, Rpe, Taldo1, Rpia, Tkt, Pgd

Compounds: Sedoheptulose-7-Phosphate, Fructose-6-Phosphate, Xylulose-5-Phosphate, Glyceraldehyde-3-phosphate, D-Ribose-5-Phosphate, 6-Phosphogluconate, Erythrose-4-Phosphate, Ribulose-5-Phosphate, Glucose-6-Phosphate, 6-Phosphonoglucono-delta-lactone

Linked pathways: Nucleotide Biosynthesis; Glycolysis / Gluconeogenesis
References:
- D. Voet & J.G. Voet (1990) Biochemistry John Wiley and sons. ISBN 978-0-471-51287-5